SPHK2 (sphingosine kinase 2)
Homo sapiens, PhosphoSitePlus regulatory sites

Protein type: EC 2.7.1.91; Kinase, lipid; Lipid Metabolism - sphingolipid
UniProt: Q9NRA0

Modified sites with a known effect (4):
- S387 phosphorylation: PATVEPAsPTPAHSL | process: cell motility, altered | PMID 17311928
- S419 phosphorylation: AHSPLHRsVSDLPLP | function: intracellular localization | note: regulation of nuclear shuttling | PMID 17635916
- S421 phosphorylation: SPLHRSVsDLPLPLP | function: intracellular localization | note: regulation of nuclear shuttling | PMID 17635916
- T614 phosphorylation: AFRLEPLtPRGVLTV | domain YegS_C | process: cell motility, altered | PMID 17311928
